L-proline biosynthesis in Escherichia coli O45:K1 (strain S88 / ExPEC)

Class: Amino-acid biosynthesis

Sub-pathway: L-glutamate 5-semialdehyde from L-glutamate
Step 1 of 2: Glutamate 5-kinase, gene proB (ECS88_0277), UniProt B7MC92, EC 2.7.2.11
  L-glutamate + ATP = L-glutamyl 5-phosphate + ADP [RHEA:14877]
  Location: Cytoplasm
  Evidence for the pathway: by sequence model
Step 2 of 2: Gamma-glutamyl phosphate reductase, gene proA (ECS88_0278), UniProt B7MC93, EC 1.2.1.41
  L-glutamate 5-semialdehyde + phosphate + NADP(+) = L-glutamyl 5-phosphate + NADPH + H(+) [RHEA:19541]
  Location: Cytoplasm
  Function: Catalyzes the NADPH-dependent reduction of L-glutamate 5-phosphate into L-glutamate 5-semialdehyde and phosphate. The product spontaneously undergoes cyclization to form 1-pyrroline-5-carboxylate.
  Evidence for the pathway: by sequence model
